Pathway figure: Differential gene expression in xenobiotics metabolism pathway between Asian American and Caucasian American
Paper: Tumoral expression of drug and xenobiotic metabolizing enzymes in breast cancer patients of different ethnicities with implications to personalized medicine. Yan Li, et al. Sci Rep. 2017;7:4747. PMC5500564, F4
Possible Homo sapiens genes, matched automatically to the figure's text: DIO1, GYPA, NAGK, GNE, DUT

Caption: Differential gene expression in xenobiotics metabolism pathway between Asian American and Caucasian American. Up or down regulation means increase or decrease of gene expression in Asian American BRCA patient tumor tissues. The pathway diagram with differential gene expression was made using Pathview package, where pathway diagrams were originally obtained from KEGG database–.
